A KEGG ortholog group

## Pathways
- Nonribosomal peptide structures (map01054)

## Functional classification
- KEGG Orthology (KO) > Brite Hierarchies > Protein families: metabolism > Polyketide biosynthesis proteins
- Polyketide biosynthesis proteins > Nonribosomal peptide synthetase (NRPS) > Linear NRPS > Iturin family lipopeptide synthetase

Name of this ortholog: iturin family lipopeptide synthetase B
KEGG ortholog K15662
Symbol: ituB, mycB, bmyB

## References
- Tapi A et al. New approach for the detection of non-ribosomal peptide synthetase genes in Bacillus strains by polymerase chain reaction. Appl Microbiol Biotechnol 85:1521-31 (2010) doi:10.1007/s00253-009-2176-4
